Regulon: ModE regulon
Organism: Shewanella sp MR-4
Source: RegPrecise 3
Regulator type: Transcription factor
Regulation mode: repressor
Size: 4 genes in 2 operons
Method: comparative genomics reconstruction; positions are relative to the first gene's start codon
Biological process: Molybdopterin biosynthesis; Molybdenum homeostasis
Effector: Molybdate
Regulator family: ModE
Regulator locus tag: Shewmr4_3194
Regulog: ModE - Shewanellaceae

Regulated operons:
- modA2-modB2-modC2. Site: ATCGATATATAGATTGGTATATAACGAT at -52 (score 6.4). Genes: modA2 (Shewmr4_3195): Molybdenum ABC transporter, periplasmic molybdenum-binding protein ModA (TC 3.A.1.8.1); modB2 (Shewmr4_3196): Molybdenum transport system permease protein ModB (TC 3.A.1.8.1); modC2 (Shewmr4_3197): Molybdenum transport ATP-binding protein ModC (TC 3.A.1.8.1).
- modE. Site: ATCGTTATATACCAATCTATATATCGAT at -178 (score 6.4). Genes: modE (Shewmr4_3194): Molybdate-responsive transcriptional regulator ModE.
